Organism: Escherichia coli K-12 MG1655
Source: ECMDB

Reactions of these enzymes among the pathway's metabolites:
1. Succinic acid semialdehyde + NAD + Water => Succinic acid + NADH + 2 Hydrogen Ion; enzyme: Succinate-semialdehyde dehydrogenase [NADP+] (gabD)

Proteins:
4-aminobutyrate aminotransferase (gabT, b2662, P22256); 4-aminobutyrate aminotransferase_ (puuE, b1302, P50457); Succinate-semialdehyde dehydrogenase [NADP+] (gabD, b2661, P25526)

Metabolites:
Hydrogen ion; L-Glutamate; NAD; NADH; Oxoglutaric acid; Succinic acid; Succinic acid semialdehyde; Water; gamma-Aminobutyric acid

Pathway: 4-aminobutanoate degradation I (PW002068)